MNXR117808: reaction in the MetaNetX namespace

Reaction: oleandomycin + D-glucose = glucosyl-oleandomycin + H2O
Mass and charge balanced.
EC numbers: 3.2.1

The same reaction in each source database:
- MetaCyc RXN-12920: glucosyl-oleandomycin + H2O => oleandomycin + D-glucopyranose
- ModelSEED rxn48516: H2O + glucosyl-oleandomycin = D-Glucose + Romicil
